Pyrimidine Biosynthesis in Homo sapiens
Subsystem of iAB_RBC_283, a genome-scale metabolic model of Homo sapiens. It holds 2 reactions and 1 gene.

1. Orotidine-5'-phosphate decarboxylase (OMPDC), EC 4.1.1.23
   H+ + Orotidine 5'-phosphate -> CO2 + UMP  (cytosol)
   Genes: UMPS

2. Orotate phosphoribosyltransferase (ORPT), EC 2.4.2.10
   Orotidine 5'-phosphate + Diphosphate <-> Orotate + 5-Phospho-alpha-D-ribose 1-diphosphate  (cytosol)
   Genes: UMPS